RGTA2, RAB geranylgeranyl transferase alpha subunit 2 (Arabidopsis thaliana)
============================================================

Lipid-related gene in the LIPID MAPS Proteome Database (LMP010358). Gene ID 834187. UniProt Q9FJ32.

Synonyms: ATRGTA2; K16L22.10; K16L22_10; RAB geranylgeranyl transferase alpha subunit 2; RGTA2
GO function: protein prenyltransferase activity (IEA)
GO process: protein prenylation (IEA)
Domains: Leucine-rich repeat; Protein prenyltransferase, alpha subunit